EC 2.1.1.10: homocysteine S-methyltransferase

Reaction catalysed:
- S-methyl-L-methionine + L-homocysteine = 2 L-methionine + H(+)
Comments:
- The enzyme uses S-adenosyl-L-methionine as methyl donor less actively than S-methyl-L-methionine.
Class: Transferases (EC 2.-.-.-) > Transferring one-carbon groups (EC 2.1.-.-) > Methyltransferases (EC 2.1.1.-)
Rhea reactions: L-homocysteine + S-adenosyl-L-methionine = L-methionine + S-adenosyl-L-homocysteine + H(+) (RHEA:21820); S-methyl-L-methionine + L-homocysteine = 2 L-methionine + H(+) (RHEA:26337)
Cofactors recorded on its proteins: Zn(2+) (17), FAD (1)
Pathways recorded on its proteins:
- Amino-acid biosynthesis; L-methionine biosynthesis via de novo pathway; L-methionine from L-homocysteine (BhmT route) (4)
- One-carbon metabolism; tetrahydrofolate interconversion (1)

Swiss-Prot proteins (17 in 10 organisms):
- Arabidopsis thaliana (Mouse-ear cress): HMT-1 (Q9SDL7), HMT-2 (Q9M1W4), HMT3 (Q8LAX0)
- Bacillus subtilis (strain 168): ybgG (O31463), yitJ (O06745)
- Brassica oleracea var. italica (Broccoli): HMT1 (A4ZGQ8)
- Escherichia coli (strain K12): mmuM (Q47690)
- Homo sapiens (Human): BHMT2 (Q9H2M3)
- Mus musculus (Mouse): Bhmt2 (Q91WS4)
- Pongo abelii (Sumatran orangutan) (Pongo pygmaeus abelii): BHMT2 (Q5RF32)
- Rattus norvegicus (Rat): Bhmt2 (Q68FT5)
- Saccharomyces cerevisiae (strain ATCC 204508 / S288c) (Baker's yeast): MHT1 (Q12525), SAM4 (Q08985)
- Zea mays (Maize): HMT-1 (Q9FUN0), HMT-2 (Q9FUM9), HMT-3 (Q9FUM8), HMT-4 (Q9FUM7)
